Eif2ak1 (eukaryotic translation initiation factor 2 alpha kinase 1)
Mus musculus, PhosphoSitePlus kinase-substrate dataset

Notation: residue and position, then seven residues on each side, with modifiable residues in lower case

Substrates (1):
- Eif2ak1 (eukaryotic translation initiation factor 2 alpha kinase 1): T485 GKGTRtHtSRVGtCL in Pkinase (in vivo); T483 RNGKGTRtHtSRVGt in Pkinase (in vivo)
